Protein RCC2 (gene RCC2, UniProt Q9P258, HMDBP11013, locus 1p36.13); also called RCC1-like protein TD-60, Telophase disk protein of 60 kDa

Organism: Homo sapiens
Type: enzyme
Location: Nucleus; Cytoplasm; nucleolus; cytoskeleton; Chromosome; centromere; spindle
General function: Involved in cell division
Specific function: Required for completion of mitosis and cytokinesis. May function as a guanine nucleotide exchange factor for the small GTPase RAC1
Domains: RCC1 (PF00415)

Associated metabolites
Guanosine triphosphate; Guanosine diphosphate; Guanosine monophosphate

References
PMID 15489334, PMID 19608861, PMID 18669648, PMID 19690332, PMID 17081983, PMID 19413330, PMID 17525332, PMID 17974005, PMID 17287340, PMID 10819331, PMID 12429849, PMID 12919680, PMID 1939370, PMID 7559776, PMID 9914378